# Aconitate hydratase, mitochondrial (Aldose 1-epimerase, Solyc02g087800.2, UniProt K4BBT6)

Organism: not recorded

## Reactions catalysed
Citric acid <=> cis-Aconitic acid + Water
cis-Aconitic acid + Water <=> Isocitric acid

## Function
Converts alpha-aldose to the beta-anomer.